Dikicioglu2018 - Genome-scale metabolic model of Saccharomyces cerevisiae including comprehensive iron metabolism network (BioModels MODEL1709260000): Carbon fixation pathways in prokaryotes
Organism: Saccharomyces cerevisiae S288C
26 reactions and 19 genes.
The model assigns no subsystems; reactions are grouped by the KEGG pathway of their KEGG reaction, so a group may be only a fragment of its pathway.

1. acetyl-CoA synthetase (r_0112)
   acetate + ATP + CoA → acetyl-CoA + AMP + diphosphate  (cytoplasm)
   Genes: ACS1 or ACS2
   Evidence: PMID 8910545

2. acetyl-CoA carboxylase, reaction (r_0109)
   acetyl-CoA + ATP + bicarbonate → ADP + H+ + malonyl-CoA + phosphate  (cytoplasm)
   Genes: BPL1 and ACC1

3. acetyl-CoA synthetase (r_0113)
   acetate + ATP + CoA → acetyl-CoA + AMP + diphosphate  (mitochondrion)
   Genes: ACS1

4. acetyl-Coa carboxylase (r_0108)
   acetyl-CoA + ATP + bicarbonate → ADP + H+ + malonyl-CoA + phosphate  (mitochondrion)
   Genes: HFA1
   Evidence: PMID 14761959

5. acetyl-CoA synthetase nuclear (r_0114)
   acetate + ATP + CoA → acetyl-CoA + AMP + diphosphate  (nucleus)
   Genes: ACS2
   Evidence: PMID 16857587

6. citrate to cis-aconitate(3-), cytoplasmic (r_0303)
   citrate ⇌ cis-aconitate + H2O  (cytoplasm)
   Genes: ACO1
   Evidence: PMID 15975908

7. formate-tetrahydrofolate ligase (r_0446)
   ATP + formate + THF ⇌ 10-formyl-THF + ADP + phosphate  (cytoplasm)
   Genes: ADE3
   Evidence: PMID 10871621, 1916088, 8852837

8. methenyltetrahydrofolate cyclohydrolase (r_0725)
   5,10-methenyl-THF + H2O ⇌ 10-formyl-THF + H+  (cytoplasm)
   Genes: ADE3

9. formate-tetrahydrofolate ligase (r_0447)
   ATP + formate + THF ⇌ 10-formyl-THF + ADP + phosphate  (mitochondrion)
   Genes: MIS1
   Evidence: PMID 10871621, 1916088, 8852837

10. methenyltetrahydrifikate cyclohydrolase (r_0724)
   5,10-methenyl-THF + H2O ⇌ 10-formyl-THF + H+  (mitochondrion)
   Genes: MIS1

11. fumarase (r_0451)
   fumarate + H2O ⇌ (S)-malate  (mitochondrion)
   Genes: FUM1
   Evidence: PMID 9627400

12. malate dehydrogenase (r_0713)
   (S)-malate + NAD ⇌ H+ + NADH + oxaloacetate  (mitochondrion)
   Genes: MDH1
   Evidence: PMID 9175438

13. fumarase, cytoplasmic (r_0452)
   fumarate + H2O ⇌ (S)-malate  (cytoplasm)
   Genes: FUM1
   Evidence: PMID 11585823, 20231875

14. malate dehydrogenase, cytoplasmic (r_0714)
   (S)-malate + NAD ⇌ H+ + NADH + oxaloacetate  (cytoplasm)
   Genes: MDH2
   Evidence: PMID 11914276

15. fumarate reductase (r_0454)
   FADH2 + fumarate ⇌ FAD + succinate  (mitochondrion)
   Genes: FRD1
   Evidence: PMID 22672422, 8946166, 9587404

16. soluble fumarate reductase (r_0455)
   FADH2 + fumarate ⇌ FAD + succinate  (cytoplasm)
   Genes: FRD1
   Evidence: PMID 22672422

17. fumarate reductase (FMN) (r_1000)
   FMNH2 + fumarate ⇌ FMN + succinate  (cytoplasm)
   Genes: FRD1
   Evidence: PMID 22672422, 12393208

18. isocitrate dehydrogenase (NADP+), peroxisomal (r_0661)
   isocitrate + NADP(+) → 2-oxoglutarate + CO2 + NADPH  (peroxisome)
   Genes: IDP3
   Evidence: PMID 9175438

19. malate dehydrogenase, peroxisomal (r_0715)
   (S)-malate + NAD ⇌ H+ + NADH + oxaloacetate  (peroxisome)
   Genes: MDH3
   Evidence: PMID 9175438

20. methylenetetrahydrofolate dehydrogenase (NADP) (r_0732)
   5,10-methylenetetrahydrofolate + NADP(+) ⇌ 5,10-methenyl-THF + NADPH  (cytoplasm)
   Genes: ADE3

21. methylenetetrahydrofolate dehydrogenase (NADP) (r_0733)
   5,10-methylenetetrahydrofolate + NADP(+) ⇌ 5,10-methenyl-THF + NADPH  (mitochondrion)
   Genes: MIS1
   Evidence: PMID 10871621, 1916088, 8852837

22. pyruvate carboxylase (r_0958)
   ATP + bicarbonate + pyruvate → ADP + H+ + oxaloacetate + phosphate  (cytoplasm)
   Genes: PYC2 or PYC1

23. succinate-CoA ligase (ADP-forming) (r_1022)
   ADP + phosphate + succinyl-CoA → ATP + CoA + succinate  (mitochondrion)
   Genes: LSC2 and LSC1
   Evidence: PMID 9874242

24. cis-aconitate(3-) to isocitrate (r_0280)
   cis-aconitate + H2O + 1e-14 Fe4S4 for other holoproteins ⇌ isocitrate + 1e-14 Fe4S4 for other holoproteins  (mitochondrion)
   Genes: ACO1
   Evidence: PMID 21623372

25. isocitrate dehydrogenase (r_2131)
   isocitrate + NADP(+) → 2-oxoglutarate + CO2 + NADPH  (mitochondrion)
   Genes: IDP1
   Evidence: PMID 1989987, 8099357

26. citrate to cis-aconitate(3-) (r_0302)
   citrate + 1e-14 Fe4S4 for other holoproteins ⇌ cis-aconitate + H2O + 1e-14 Fe4S4 for other holoproteins  (mitochondrion)
   Genes: ACO1
   Evidence: PMID 21623372

Genes: HFA1, BPL1, ACC1, ACS1, ACS2, ACO1, ADE3, MIS1, FUM1, FRD1, IDP3, MDH1, MDH2, MDH3, PYC2, PYC1, LSC2, LSC1, IDP1